GAME9 regulates the biosynthesis of steroidal alkaloids and upstream isoprenoids in the plant mevalonate pathway
GAME9 regulates the biosynthesis of steroidal alkaloids and upstream isoprenoids in the plant mevalonate pathway. Pablo D. Cárdenas, et al. Nat Commun. 2016;7:10654. PMC4756317, F7

A schematic view of the sterol and SGA biosynthetic pathways. Dashed arrows represent multiple biosynthetic reactions whereas solid arrows represent a single step. Graphs next to each gene name show expression levels in wild-type (WT), two GAME9-Ox (lines 1:#6328 and 2:#6359) and two GAME9-RNAi lines (line 3:#6319 and 4:#6355) determined by qRT-PCR. For genes where qRT-PCR data is not presented, it is due to technical reasons and differential expression awaits confirmation. According to RNA-Seq data, expression of SQS, TTS1, TTS2 and GAME2 was similar in GAME9-Ox and GAME9-RNAi tomato lines. For other genes, expression is represented based on RNA-Seq data, with arrows next to each gene depicting an increase (red) or decrease (blue) in GAME9-Ox and GAME9-RNAi lines, respectively. Values represent means±s.e. (n=3). Student's t-test was used to assess whether the transgenic lines significantly differ from wild-type plants: *P value<0.05; **P value<0.01; ***P value<0.001.

Automatic matches of the figure's words to Homo sapiens gene names (unchecked): SSR2, HMGA1, FDFT1, PNPLA2, CSE1L, CTNND1, BCAR1, TMX2-CTNND1, WT1, BTG3
